A KEGG ortholog group

Functional classification:
- KEGG Orthology (KO) > Brite Hierarchies > Protein families: metabolism > Cytochrome P450
- Cytochrome P450 > Cytochrome P450, fungi type > CYP5136 family

The ortholog described above: alkylphenol/PAH-inducible cytochrome P450 monooxygenase
KEGG ortholog K21475
Symbol: CYP5136A3

Cross-references:
- COG: COG2124

References:
- Syed K et al. Genome-to-function characterization of novel fungal P450 monooxygenases oxidizing polycyclic aromatic hydrocarbons (PAHs). Biochem Biophys Res Commun 399:492-7 (2010) doi:10.1016/j.bbrc.2010.07.094
- Syed K et al. A fungal P450 (CYP5136A3) capable of oxidizing polycyclic aromatic hydrocarbons and endocrine disrupting alkylphenols: role of Trp(129) and Leu(324). PLoS One 6:e28286 (2011) doi:10.1371/journal.pone.0028286
